Organism: Schizosaccharomyces pombe (strain 972 / ATCC 24843) (Fission yeast)

Sub-pathway: AMP from IMP
Step 1 of 2: Adenylosuccinate synthetase, gene ade2, UniProt Q02787, EC 6.3.4.4
  IMP + L-aspartate + GTP = N(6)-(1,2-dicarboxyethyl)-AMP + GDP + phosphate + 2 H(+) [RHEA:15753]
  Cofactors: Mg(2+)
  Regulation: Competitively Inhibited by GMP. Allosterically inhibited by AMP.
  Location: Cytoplasm
  Function: Plays an important role in the de novo pathway and in the salvage pathway of purine nucleotide biosynthesis. Catalyzes the first committed step in the biosynthesis of AMP from IMP.
  Evidence for the pathway: by sequence model
Step 2 of 2: Adenylosuccinate lyase, gene ade8, UniProt O60105, EC 4.3.2.2
  N(6)-(1,2-dicarboxyethyl)-AMP = fumarate + AMP [RHEA:16853]
  (2S)-2-[5-amino-1-(5-phospho-beta-D-ribosyl)imidazole-4-carboxamido]succinate = 5-amino-1-(5-phospho-beta-D-ribosyl)imidazole-4-carboxamide + fumarate [RHEA:23920]

Pathway: AMP biosynthesis via de novo pathway (purine metabolism) in Schizosaccharomyces pombe (strain 972 / ATCC 24843) (Fission yeast).
